Molybdopterin biosynthesis in Aliivibrio fischeri (strain ATCC 700601 / ES114) (Vibrio fischeri)

Class: Cofactor biosynthesis

Member: Cyclic pyranopterin monophosphate synthase, gene moaC (VF_0941), UniProt Q5E6B0, EC 4.6.1.17
  (8S)-3',8-cyclo-7,8-dihydroguanosine 5'-triphosphate = cyclic pyranopterin phosphate + diphosphate [RHEA:49580]
  Evidence for the pathway: by sequence model
